# BCL2 (BCL2 apoptosis regulator)

Organism: Homo sapiens
Source: PhosphoSitePlus regulatory sites

Modified sites with a known effect (7):
- K17 ubiquitylation: DNREIVMkYIHYKLS | function: protein degradation | process: apoptosis, induced | PMID 29020630
- K22 ubiquitylation: VMKYIHYkLSQRGYE | domain BH4 | function: protein degradation | process: apoptosis, induced | note: increased  cancer cell chemotherapy sensitivity | PMID 26556865
- T56 phosphorylation: FSSQPGHtPHPAASR | function: molecular association, regulation; protein stabilization; ubiquitination | process: cell cycle regulation; apoptosis, altered; apoptosis, induced; apoptosis, inhibited | protein binding: PPP1CA (induced); CDK1 (induced); NCL (induced) | note: phosphorylation induced by viral infection | PMID 10669763; 10766756; 11077443; 11495898; 12039864; 15876860; 16714293; 18794113; 19336399
- T69 phosphorylation: SRDPVARtSPLQTPA | function: protein stabilization; molecular association, regulation | process: carcinogenesis, induced; apoptosis, altered; apoptosis, induced; apoptosis, inhibited | protein binding: BAX (induced); beclin 1 (disrupted); p53 (disrupted) | PMID 15703383; 16738310; 17097560; 18570871; 19029119; 34064109; 38321019
- S70 phosphorylation: RDPVARTsPLQTPAA | function: molecular association, regulation; intracellular localization; activity, inhibited | process: cell cycle regulation; carcinogenesis, induced; apoptosis, altered; autophagy, induced; apoptosis, induced; apoptosis, inhibited; cell growth, altered | protein binding: BAX (induced); beclin 1 (disrupted); BAX (disrupted); p53 (disrupted) | PMID 10567572; 11077443; 12101183; 12421819; 15210690; 15703383; 16738310; 17097560; 17377139; 18570871; 18794113; 19029119; 21726807; 21778226; 28237688; 31959066; 34280220; 35013120; 36455198; 38112461; 38213236
- T74 phosphorylation: ARTSPLQtPAAPGAA | function: protein stabilization; ubiquitination | process: apoptosis, altered; apoptosis, induced; apoptosis, inhibited | PMID 10669763; 11077443; 12039864
- S87 phosphorylation: AAAGPALsPVPPVVH | function: molecular association, regulation; protein stabilization; ubiquitination; protein conformation; activity, inhibited | process: apoptosis, altered; apoptosis, induced; apoptosis, inhibited | protein binding: BAX (induced); beclin 1 (disrupted); PIN1 (induced); p53 (disrupted) | PMID 10567572; 10669763; 11077443; 11495898; 12039864; 15703383; 16714293; 16738310; 17097560; 18570871; 19029119; 19336399; 23272207; 25826088; 34064109

Protein type: Apoptosis; Autophagy; Membrane protein, integral; Oncoprotein
UniProt: P10415
